Organism: Methylobacterium sp. (strain 4-46)

Sub-pathway: 7,8-dihydroneopterin triphosphate from GTP
Step 1 of 1: GTP cyclohydrolase 1, gene folE (M446_6320), UniProt B0U881, EC 3.5.4.16
  GTP + H2O = 7,8-dihydroneopterin 3'-triphosphate + formate + H(+) [RHEA:17473]
  Evidence for the pathway: by sequence model

Pathway: 7,8-dihydroneopterin triphosphate biosynthesis (cofactor biosynthesis) in Methylobacterium sp. (strain 4-46).
